Polyvinyl alcohol (USP)
KEGG drug D02320
Also called: Liquifilm tears (TN)

Properties:
- Formula: (C2H4O)n

Efficacy:
- Pharmaceutic aid (viscosity-increasing)

Classification:
- Classification of Japanese OTC drugs > Agents for ophthalmologic use > 66 Contact lens solutions
- Risk category of Japanese OTC drugs > Third-class OTC drugs > Inorganic and organic chemicals > Polyvinyl alcohol

Comment:
- Same as: C00980
- Product (mixture): D07709<JP>

Cross-references:
- CAS: 9002-89-5
- PubChem: 7849379
- ChEBI: 17246
- J-GLOBAL: J203.591J
